MNXR169553: reaction in the MetaNetX namespace

Reaction: dodecanal + NADP(+) = H(+) + (2E)-dodecenal + NADPH
Mass and charge balanced.

The same reaction in each source database:
- Rhea 50784: dodecanal + NADP(+) = (2E)-dodecenal + NADPH + H(+)
